MNXR171549: reaction in the MetaNetX namespace

Reaction: (+)-artemisinic alcohol (MNXM10742) + NAD(+) (MNXM8) = NADH (MNXM10) + H(+) (MNXM1) + (+)-artemisinic aldehyde (MNXM8320)
Mass and charge balanced.
Compounds:
- (+)-artemisinic alcohol (MNXM10742; chebi:64783), C15H24O, charge 0, SMILES C=C(CO)[C@@H]1CC[C@@H](C)[C@@H]2CCC(C)=C[C@@H]21
- NAD(+) (MNXM8; chebi:57540), C21H26N7O14P2, charge -1, SMILES NC(=O)C1=CC=C[N+]([C@@H]2O[C@H](COP(=O)([O-])OP(=O)([O-])OC[C@H]3O[C@@H](N4C=NC5=C4N=CN=C5N)[C@H](O)[C@@H]3O)[C@@H](O)[C@H]2O)=C1
- NADH (MNXM10; chebi:57945), C21H27N7O14P2, charge -2, SMILES NC(=O)C1=CN([C@@H]2O[C@H](COP(=O)([O-])OP(=O)([O-])OC[C@H]3O[C@@H](N4C=NC5=C4N=CN=C5N)[C@H](O)[C@@H]3O)[C@@H](O)[C@H]2O)C=CC1
- H(+) (MNXM1; mnx:PROTON), H, charge 1, SMILES [H+]
- (+)-artemisinic aldehyde (MNXM8320; chebi:64688), C15H22O, charge 0, SMILES C=C(C=O)[C@@H]1CC[C@@H](C)[C@@H]2CCC(C)=C[C@@H]21

The same reaction in each source database:
- Rhea 60712: (+)-artemisinic alcohol + NAD(+) = (+)-artemisinic aldehyde + NADH + H(+)
